MNXR118707: reaction in the MetaNetX namespace

Reaction: 5'-deoxyadenosine (MNXM1103313) + N6-(3-methylbut-2-en-1-yl)-2-thioadenosine37 in tRNA (MNXM164158) + L-methionine (MNXM738804) + Acceptor (MNXM8975) + an unsulfurated [sulfur carrier] (MNXM96151) = S-adenosyl-L-methionine (MNXM1363767) + N6-(3-methylbut-2-en-1-yl)-adenosine37 in tRNA (MNXM147218) + a sulfurated [sulfur carrier] (MNXM162398) + a reduced two electron carrier (MNXM36)
Not balanced or not checked.
Compounds:
- 5'-deoxyadenosine (MNXM1103313; chebi:17319), C10H13N5O3, charge 0, SMILES C[C@H]1O[C@@H](N2C=NC3=C2N=CN=C3N)[C@H](O)[C@@H]1O
- N6-(3-methylbut-2-en-1-yl)-2-thioadenosine37 in tRNA (MNXM164158; metacycM:CPD-15360), C15H19N5O10P2S*2, charge -2, SMILES [*]OP(=O)([O-])OC[C@H]1O[C@@H](N2C=NC3=C(NCC=C(C)C)N=C(S)N=C32)[C@H](O)[C@@H]1OP(=O)([O-])O[*]
- L-methionine (MNXM738804; chebi:57844), C5H11NO2S, charge 0, SMILES CSCC[C@H]([NH3+])C(=O)[O-]
- Acceptor (MNXM8975; keggC:C00028)
- an unsulfurated [sulfur carrier] (MNXM96151; metacycM:Unsulfurated-Sulfur-Acceptors), H4*, charge 0, SMILES [H][*]([H])([H])[H]
- S-adenosyl-L-methionine (MNXM1363767; chebi:59789), C15H23N6O5S, charge 1, SMILES C[S+](CC[C@H]([NH3+])C(=O)[O-])C[C@H]1O[C@@H](N2C=NC3=C2N=CN=C3N)[C@H](O)[C@@H]1O
- N6-(3-methylbut-2-en-1-yl)-adenosine37 in tRNA (MNXM147218; metacycM:6-Dimethylallyladenosine37-tRNAs), C15H19N5O10P2*2, charge -2, SMILES [*]OP(=O)([O-])OC[C@H]1O[C@@H](N2C=NC3=C(NCC=C(C)C)N=CN=C32)[C@H](O)[C@@H]1OP(=O)([O-])O[*]
- a sulfurated [sulfur carrier] (MNXM162398; metacycM:Sulfurated-Sulfur-Acceptors), H4S*, charge 0, SMILES [H]S[*]([H])([H])[H]
- a reduced two electron carrier (MNXM36; metacycM:Donor-H2), H4*, charge 0, SMILES [H][*]([H])([H])[H]

The same reaction in each source database:
- MetaCyc RXN-14480: S-adenosyl-L-methionine + N6-(3-methylbut-2-en-1-yl)-adenosine37 in tRNA + a sulfurated [sulfur carrier] + a reduced two electron carrier => N6-(3-methylbut-2-en-1-yl)-2-thioadenosine37 in tRNA + an unsulfurated [sulfur carrier] + 5'-deoxyadenosine + L-methionine + an oxidized electron carrier + H+
